MNXR206476: reaction in the MetaNetX namespace

Reaction: pravastatin glucuronide [side 1] + H(+) [side 1] + ADP [side 1] + phosphate [side 1] = pravastatin glucuronide [side 2] + ATP [side 1] + H2O [side 1]
Mass and charge balanced. Transport between compartments.
Compounds:
- pravastatin glucuronide (MNXM1583025; vmhM:pvsgluc), C29H42NaO13, charge -1, SMILES CCC(C)C(=O)OC1CC(OC2OC(C(=O)[O-])C(O)C(O)C2O)C=C2C=CC(C)C(CCC(O)CC(O)CC(=O)[O-])C21.[Na+]
- H(+) (MNXM1; mnx:PROTON), H, charge 1, SMILES [H+]
- ADP (MNXM40333; chebi:456216), C10H12N5O10P2, charge -3, SMILES NC1=NC=NC2=C1N=CN2[C@@H]1O[C@H](COP(=O)([O-])OP(=O)([O-])[O-])[C@@H](O)[C@H]1O
- phosphate (MNXM9; chebi:43474), HO4P, charge -2, SMILES [H]OP(=O)([O-])[O-]
- ATP (MNXM3; chebi:30616), C10H12N5O13P3, charge -4, SMILES NC1=NC=NC2=C1N=CN2[C@@H]1O[C@H](COP(=O)([O-])OP(=O)([O-])OP(=O)([O-])[O-])[C@@H](O)[C@H]1O
- H2O (WATER; mnx:WATER), H2O, charge 0, SMILES [H]O[H]

The same reaction in each source database:
- VMH PVSGLUCabc: Water [cytosol] + ATP [cytosol] + pravastatin glucuronide [extracellular] => h [cytosol] + ADP [cytosol] + hydrogenphosphate [cytosol] + pravastatin glucuronide [cytosol]
